CMP-3-deoxy-D-manno-octulosonate biosynthesis in Leptospira interrogans serogroup Icterohaemorrhagiae serovar Lai (strain 56601)

Class: Nucleotide-sugar biosynthesis

Sub-pathway: CMP-3-deoxy-D-manno-octulosonate from 3-deoxy-D-manno-octulosonate and CTP
Step 1 of 1: 3-deoxy-manno-octulosonate cytidylyltransferase, gene kdsB (LA_3573), UniProt Q8F0C3, EC 2.7.7.38
  3-deoxy-alpha-D-manno-oct-2-ulosonate + CTP = CMP-3-deoxy-beta-D-manno-octulosonate + diphosphate [RHEA:23448]
  Location: Cytoplasm
  Evidence for the pathway: by sequence model
